thiosulfate + glutathione = S-sulfanylglutathione + sulfite + H(+)
Rhea reaction RHEA:55976

Participants:
- thiosulfate [trioxidosulfanidosulfate(1−)]: CHEBI:33542; formula HO3S2, charge -1; SMILES O=S(=O)([O-])S
- glutathione [glutathionate(1−)]: CHEBI:57925; formula C10H16N3O6S, charge -1; SMILES [NH3+][C@@H](CCC(=O)N[C@@H](CS)C(=O)NCC(=O)[O-])C(=O)[O-]
- S-sulfanylglutathione [S-sulfanylglutathionate(1−)]: CHEBI:58905; formula C10H16N3O6S2, charge -1; SMILES [NH3+][C@@H](CCC(=O)N[C@@H](CSS)C(=O)NCC(=O)[O-])C(=O)[O-]
- sulfite: CHEBI:17359; formula O3S, charge -2; SMILES O=S([O-])[O-]
- H(+) [hydron]: CHEBI:15378; formula H, charge 1; SMILES [H+]
Reaction SMILES (left to right): [H]SS(=O)(=O)[O-].[NH3+][C@@H](CCC(=O)N[C@@H](CS)C(=O)NCC(=O)[O-])C(=O)[O-]>>[NH3+][C@@H](CCC(=O)N[C@@H](CSS)C(=O)NCC(=O)[O-])C(=O)[O-].O=S([O-])[O-].[H+]
Status: approved, chemically balanced.
Cross-references: MetaCyc RXN-19033
Comment: RHEA:55976 part of RHEA:14505

Enzymes curated in Swiss-Prot (2 proteins, 2 organisms):
- Homo sapiens (Human): TSTD1, Thiosulfate:glutathione sulfurtransferase (Q8NFU3; experimental; PMID:24981631)
- Saccharomyces cerevisiae (strain ATCC 204508 / S288c) (Baker's yeast): RDL1, Thiosulfate:glutathione sulfurtransferase (Q12305; experimental; PMID:24981631)

Literature: PMID:24981631
